Phosphatidylinositol phosphate biosynthesis in Cutibacterium acnes (strain DSM 16379 / KPA171202) (Propionibacterium acnes)

Class: Phospholipid metabolism

Member: Phosphatidylinositol phosphate synthase, gene PPA1078, UniProt Q6A8U1, EC 2.7.8.-
  a CDP-1,2-diacyl-sn-glycerol + 1D-myo-inositol 3-phosphate = a 1,2-diacyl-sn-glycero-3-phospho-(1D-myo-inositol-3-phosphate) + CMP + H(+) [RHEA:60504] PMID:24269814
  1,2-di-(9Z-octadecenoyl)-sn-glycero-3-cytidine-5'-diphosphate + 1D-myo-inositol 3-phosphate = 1,2-di-(9Z-octadecenoyl)-sn-glycero-3-phospho-(1D-myo-inositol-3-phosphate) + CMP + H(+) [RHEA:61216] PMID:24269814
  Cofactors: Mg(2+)
  Location: Cell membrane; Multi-pass membrane protein
  Evidence for the pathway: curator inference (PMID:24269814)
